# KCNH6
Organism: Homo sapiens
Protein name: Voltage-gated inwardly rectifying potassium channel KCNH6

Ligands in cell-cell communication lists:
1. Prazosin: listed by MetaLinksDB; metabolite inhibition; score 800